LAT2 (linker for activation of T cells family, member 2)
Signalling relations curated in SPIKE. Organism: Homo sapiens.

- Interacts with: PLCG2 (IP) [PMID 16713569]; PLCG1 (IP) [PMID 16713569]; BLNK (IP) [PMID 16713569]; SOS1 [PMID 12486104]; CBL [PMID 12486104]; GRB2 (IP) [PMID 12514734, 16713569]; GAB1 [PMID 12486104]; UBQLN4 (IP) [PMID 16713569]